Module: Methanogenesis, methanol => methane
KEGG module M00356
Class: Pathway modules > Energy metabolism > Methane metabolism

[Reaction steps]
1) Methanol => 2-(Methylthio)ethanesulfonate. Methanol + Coenzyme M <=> 2-(Methylthio)ethanesulfonate + H2O (R09098, EC 2.1.1.246, 2.1.1.90); catalysed by methanol---5-hydroxybenzimidazolylcobamide Co-methyltransferase (mtaB, K04480), [methyl-Co(III) methanol/glycine betaine-specific corrinoid protein]:coenzyme M methyltransferase (mtaA, K14080), methanol corrinoid protein (mtaC, K14081).
2) 2-(Methylthio)ethanesulfonate + Coenzyme B => Methane + Coenzyme M 7-mercaptoheptanoylthreonine-phosphate heterodisulfide. Coenzyme B + 2-(Methylthio)ethanesulfonate <=> Coenzyme M 7-mercaptoheptanoylthreonine-phosphate heterodisulfide + Methane (R04541, EC 2.8.4.1); catalysed by methyl-coenzyme M reductase alpha subunit (mcrA, K00399), methyl-coenzyme M reductase beta subunit (mcrB, K00401), methyl-coenzyme M reductase gamma subunit (mcrG, K00402).
3) Coenzyme M 7-mercaptoheptanoylthreonine-phosphate heterodisulfide => Coenzyme B. Coenzyme B + Coenzyme M + 2 Oxidized ferredoxin <=> Coenzyme M 7-mercaptoheptanoylthreonine-phosphate heterodisulfide + 2 Reduced ferredoxin + 2 H+ (R11931, EC 1.8.7.3); catalysed by heterodisulfide reductase subunit A2 (hdrA2, K03388), heterodisulfide reductase subunit B2 (hdrB2, K03389), heterodisulfide reductase subunit C2 (hdrC2, K03390), heterodisulfide reductase subunit A1 (hdrA1, K22480), heterodisulfide reductase subunit B1 (hdrB1, K22481), heterodisulfide reductase subunit C1 (hdrC1, K22482). Alternatively: Coenzyme M 7-mercaptoheptanoylthreonine-phosphate heterodisulfide + Dihydromethanophenazine <=> Coenzyme B + Coenzyme M + Methanophenazine (R04540, EC 1.8.98.1); catalysed by heterodisulfide reductase subunit D (hdrD, K08264), heterodisulfide reductase subunit E (hdrE, K08265). Alternatively: Coenzyme B + Coenzyme M + 2 Coenzyme F420 + 2 Reduced ferredoxin + 2 H+ <=> Coenzyme M 7-mercaptoheptanoylthreonine-phosphate heterodisulfide + 2 Reduced coenzyme F420 + 2 Oxidized ferredoxin (R11928, EC 1.8.98.4); catalysed by heterodisulfide reductase subunit A2 (hdrA2, K03388), heterodisulfide reductase subunit B2 (hdrB2, K03389), heterodisulfide reductase subunit C2 (hdrC2, K03390). Alternatively: Coenzyme B + Coenzyme M + 2 Reduced ferredoxin + 2 H+ <=> Coenzyme M 7-mercaptoheptanoylthreonine-phosphate heterodisulfide + 2 Oxidized ferredoxin + 2 Hydrogen (R11943, EC 1.8.98.5); catalysed by heterodisulfide reductase subunit A2 (hdrA2, K03388), heterodisulfide reductase subunit B2 (hdrB2, K03389), heterodisulfide reductase subunit C2 (hdrC2, K03390), F420-non-reducing hydrogenase large subunit (mvhA, vhuA, K14126), F420-non-reducing hydrogenase iron-sulfur subunit (mvhD, vhuD, K14127), F420-non-reducing hydrogenase small subunit (mvhG, vhuG, K14128). Alternatively: Coenzyme B + Coenzyme M + 2 Reduced ferredoxin + 2 CO2 + 2 H+ <=> Coenzyme M 7-mercaptoheptanoylthreonine-phosphate heterodisulfide + 2 Oxidized ferredoxin + 2 Formate (R11944, EC 1.8.98.6); catalysed by formate dehydrogenase (coenzyme F420) beta subunit (fdhB, K00125), heterodisulfide reductase subunit A2 (hdrA2, K03388), heterodisulfide reductase subunit B2 (hdrB2, K03389), heterodisulfide reductase subunit C2 (hdrC2, K03390), F420-non-reducing hydrogenase iron-sulfur subunit (mvhD, vhuD, K14127), formate dehydrogenase (coenzyme F420) alpha subunit (fdhA, K22516).

[Required orthologs, block by block]
1) complex of [methyl-Co(III) methanol/glycine betaine-specific corrinoid protein]:coenzyme M methyltransferase (mtaA, K14080) + methanol---5-hydroxybenzimidazolylcobamide Co-methyltransferase (mtaB, K04480) + methanol corrinoid protein (mtaC, K14081)
2) complex of methyl-coenzyme M reductase alpha subunit (mcrA, K00399) + methyl-coenzyme M reductase beta subunit (mcrB, K00401) + methyl-coenzyme M reductase gamma subunit (mcrG, K00402)
3) [complex of heterodisulfide reductase subunit A1 (hdrA1, K22480) + heterodisulfide reductase subunit B1 (hdrB1, K22481) + heterodisulfide reductase subunit C1 (hdrC1, K22482)] or [complex of heterodisulfide reductase subunit A2 (hdrA2, K03388) + heterodisulfide reductase subunit B2 (hdrB2, K03389) + heterodisulfide reductase subunit C2 (hdrC2, K03390)] or [complex of heterodisulfide reductase subunit D (hdrD, K08264) + heterodisulfide reductase subunit E (hdrE, K08265)] or [complex of heterodisulfide reductase subunit A2 (hdrA2, K03388) + heterodisulfide reductase subunit B2 (hdrB2, K03389) + heterodisulfide reductase subunit C2 (hdrC2, K03390) + F420-non-reducing hydrogenase iron-sulfur subunit (mvhD, vhuD, K14127) + [[complex of F420-non-reducing hydrogenase large subunit (mvhA, vhuA, K14126) + F420-non-reducing hydrogenase small subunit (mvhG, vhuG, K14128)] or [complex of formate dehydrogenase (coenzyme F420) alpha subunit (fdhA, K22516) + formate dehydrogenase (coenzyme F420) beta subunit (fdhB, K00125)]]]

[Logical definition]
K14080+K04480+K14081 K00399+K00401+K00402 (K22480+K22481+K22482,K03388+K03389+K03390,K08264+K08265,K03388+K03389+K03390+K14127+(K14126+K14128,K22516+K00125))

[Organisms with the complete set]
* 56 genomes: Archaea 56
* Including Methanosphaera stadtmanae, Methanosphaera sp. BMS, Methanosphaera sp. ISO3-F5, Methanobrevibacter smithii, Methanobrevibacter arboriphilus, Methanobrevibacter sp. TLL-48-HuF1

[Pathways]
* Methane metabolism (map00680)
* Metabolic pathways (map01100)
* Microbial metabolism in diverse environments (map01120)
* Carbon metabolism (map01200)

[Comment]
* Organism group: methanogenic archaea

[References]
* Liu Y and Whitman WB. Metabolic, phylogenetic, and ecological diversity of the methanogenic archaea. Ann N Y Acad Sci 1125:171-89 (2008) doi:10.1196/annals.1419.019
* Sauer K and Thauer RK. Methanol:coenzyme M methyltransferase from Methanosarcina barkeri -- substitution of the corrinoid harbouring subunit MtaC by free cob(I)alamin. Eur J Biochem 261:674-81 (1999) doi:10.1046/j.1432-1327.1999.00355.x
* Pritchett MA and Metcalf WW. Genetic, physiological and biochemical characterization of multiple methanol methyltransferase isozymes in Methanosarcina acetivorans C2A. Mol Microbiol 56:1183-94 (2005) doi:10.1111/j.1365-2958.2005.04616.x
* Rother M and Krzycki JA. Selenocysteine, pyrrolysine, and the unique energy metabolism of methanogenic archaea. Archaea 2010:453642 (2010) doi:10.1155/2010/453642
